Pathway: NAD(+) biosynthesis
Organism: Mycobacterium tuberculosis (strain ATCC 25618 / H37Rv)

Class: Cofactor biosynthesis

Sub-pathway: iminoaspartate from L-aspartate (oxidase route)
Step 1 of 1: L-aspartate oxidase, gene nadB (Rv1595), UniProt P9WJJ9, EC 1.4.3.16
  L-aspartate + O2 => iminosuccinate + H2O2 [RHEA:25876]
  Cofactors: FAD
  Location: Cytoplasm
  Function: Catalyzes the oxidation of L-aspartate to iminoaspartate, the first step in the de novo biosynthesis of NAD(+).
  Evidence for the pathway: by similarity

Sub-pathway: nicotinate D-ribonucleotide from nicotinate
Step 1 of 1: Nicotinate phosphoribosyltransferase pncB1, gene pncB1 (Rv1330c), UniProt P9WJI9, EC 6.3.4.21
  5-phospho-alpha-D-ribose 1-diphosphate + nicotinate + ATP + H2O = nicotinate beta-D-ribonucleotide + ADP + phosphate + diphosphate [RHEA:36163] PMID:18490451
Step 1 of 1: Nicotinate phosphoribosyltransferase pncB2, gene pncB2 (Rv0573c), UniProt P9WJI7, EC 6.3.4.21
  5-phospho-alpha-D-ribose 1-diphosphate + nicotinate + ATP + H2O = nicotinate beta-D-ribonucleotide + ADP + phosphate + diphosphate [RHEA:36163] PMID:18490451

Sub-pathway: quinolinate from iminoaspartate
Step 1 of 1: Quinolinate synthase, gene nadA (Rv1594), UniProt P9WJK1, EC 2.5.1.72
  iminosuccinate + dihydroxyacetone phosphate => quinolinate + phosphate + 2 H2O + H(+) [RHEA:25888]
  Cofactors: [4Fe-4S] cluster
  Location: Cytoplasm
  Evidence for the pathway: by sequence model

Sub-pathway: nicotinate D-ribonucleotide from quinolinate
Step 1 of 1: Nicotinate-nucleotide pyrophosphorylase [carboxylating], gene nadC (Rv1596), UniProt P9WJJ7, EC 2.4.2.19
  nicotinate beta-D-ribonucleotide + CO2 + diphosphate = quinolinate + 5-phospho-alpha-D-ribose 1-diphosphate + 2 H(+) [RHEA:12733] PMID:9862811
  Function: Involved in the catabolism of quinolinic acid (QA).

Sub-pathway: deamido-NAD(+) from nicotinate D-ribonucleotide
Step 1 of 1: Probable nicotinate-nucleotide adenylyltransferase, gene nadD (Rv2421c), UniProt P9WJJ5, EC 2.7.7.18
  nicotinate beta-D-ribonucleotide + ATP + H(+) = deamido-NAD(+) + diphosphate [RHEA:22860]
  Function: Catalyzes the reversible adenylation of nicotinate mononucleotide (NaMN) to nicotinic acid adenine dinucleotide (NaAD).
  Evidence for the pathway: by sequence model

Sub-pathway: NAD(+) from deamido-NAD(+) (L-Gln route)
Step 1 of 1: Glutamine-dependent NAD(+) synthetase, gene nadE (Rv2438c), UniProt P9WJJ3, EC 6.3.5.1
  deamido-NAD(+) + L-glutamine + ATP + H2O = L-glutamate + AMP + diphosphate + NAD(+) + H(+) [RHEA:24384] PMID:15748981, PMID:19270703, PMID:9620974
  Regulation: The formation of the intermediates complex at the synthetase domain stimulates the glutaminase activity.
  Function: Catalyzes the ATP-dependent amidation of deamido-NAD to form NAD. Uses L-glutamine as a nitrogen source. In vitro, can also use ammonia with comparable specific activity.
  Evidence for the pathway: curator inference (PMID:19270703)
